NUFIP2 (nuclear fragile X mental retardation protein interacting protein 2)
Signalling relations curated in SPIKE. Organism: Homo sapiens.

- Upstream: ATM regulates (effect not stated) NUFIP2 by phosphorylation [Matsuoka 2007, PMID 17525332]
- Interacts with: MAP3K3 [PMID 14743216]